Relations of Homo sapiens MAN2B2 in HumanCyc, through Pathway Commons
Pathway Commons derived these pairs by rule from the database's reactions. Any PMIDs belong to those reactions, and may not test the pair.

MAN2B2 controls consumption of alpha-D-mannoside.
MAN2B2 controls production of alpha-D-mannose.